EC 2.4.1.1: glycogen phosphorylase (BRENDA) (part 5 of 10)
Reaction: [(1->4)-alpha-D-glucosyl]n + phosphate = [(1->4)-alpha-D-glucosyl]n-1 + alpha-D-glucose 1-phosphate

Tavridou, A.; Agius, L. Phosphorylase regulates the association of glycogen synthase with a proteoglycogen substrate in hepatocytes (2003), FEBS Lett., 551, 87-91.
Organisms: Rattus norvegicus
Protein: male Wistar rats
Natural substrates and products: the enzyme regulates the association of glycogen synthase with a proteoglycogen substrate in hepatocytes
Source tissue: liver; muscle
Post-translational modification: phosphoprotein (phosphorylation and dephosphorylation of the enzyme regulates its activity and is catalyzed by a phosphorylase phosphatase)
Cloning: overexpression of the muscle isozyme in hepatocytes, causes dissociation of glycogen synthase from proteoglycogen leading to inhibition of initiation of glycogen synthesis

Hallgren, N.K.; Busby, E.R.; Mommsen, T.P. Cell volume affects glycogen phosphorylase activity in fish hepatocytes (2003), J. Comp. Physiol. B, 173, 591-599.
Organisms: Ameiurus nebulosus
Protein: brown bullhead catfish
Natural substrates and products: (1,4-alpha-D-glucosyl)n + phosphate -> (1,4-alpha-D-glucosyl)n-1 + alpha-D-glucose 1-phosphate (polysaccharide substrate is glycogen); the cell volume affects the activity in hepatocytes, thus the enzyme activity is a function of medium osmolarity, activity is increased in hyperosmotic media, overview
Substrates and products: (1,4-alpha-D-glucosyl)n + phosphate -> (1,4-alpha-D-glucosyl)n-1 + alpha-D-glucose 1-phosphate (polysaccharide substrate is bovine liver glycogen)
Activators (+): DMSO (strong activation of enzyme in hepatocytes); ethanol (strong activation of enzyme in hepatocytes); activity is increased in hyperosmotic media by 7fold, activation is not influenced by EDTA or 8-bromo-Rp-cAMP
Inhibitors (-): activity is decreased in hyposmotic media
Specific activity: activities in media with different osmolarity
pH optimum: 6.5 (assay at)
Temperature optimum: 21 °C (assay at)
Names used: glycogen phosphorylase; GPase; GPase a (active enzyme form)

Bhuiyan, S.H.; Rus'd, A.A.; Kitaoka, M.; Hayashi, K. Characterization of a hyperthermostable glycogen phosphorylase from Aquifex aeolicus expressed in Escherichia coli (2003), J. Mol. Catal. B, 22, 173-180.
Organisms: Aquifex aeolicus
Protein: glgP (O66932) (gene glgP)
Reaction and mechanism: [(1->4)-alpha-D-glucosyl]n + phosphate = [(1->4)-alpha-D-glucosyl]n-1 + alpha-D-glucose 1-phosphate (sequential random bi bi mechanism)
Natural substrates and products: (1,4-alpha-D-glucosyl)n + phosphate <=> (1,4-alpha-D-glucosyl)n-1 + alpha-D-glucose 1-phosphate (polysaccharide substrate is glycogen, mobilization of glucose 1-phosphate as readily useable energy source)
Substrates and products: (1,4-alpha-D-glucosyl)n + phosphate <=> (1,4-alpha-D-glucosyl)n-1 + alpha-D-glucose 1-phosphate (polysaccharide substrates are glycogen and starch, phosphorolysis is the preferred reaction); maltoheptaose + alpha-D-glucose 1-phosphate <=> maltooctaose + phosphate; maltohexaose + alpha-D-glucose 1-phosphate <=> maltoheptaose + phosphate; maltopentaose + alpha-D-glucose 1-phosphate <=> maltohexaose + phosphate; maltotetraose + alpha-D-glucose 1-phosphate <=> maltopentaose + phosphate; maltotriose + alpha-D-glucose 1-phosphate <=> maltotetraose + phosphate (maltotriose is the smallest substrate accepted for the synthetic reaction direction, maltotetraose is the smallest substrate accepted for the phosphorolytic reaction direction); maltotriose is the smallest substrate accepted for the synthetic reaction direction, maltotetraose is the smallest substrate accepted for the phosphorolytic reaction direction
KM: kinetics, forward and reverse reaction, recombinant enzyme; 0.17 mM for maltopentaose (pH 6.5, 37°C, recombinant enzyme, phosphorolysis reaction); 0.18 mM for maltohexaose (pH 6.5, 37°C, recombinant enzyme, phosphorolysis reaction); 0.19 mM for maltoheptaose (pH 6.5, 37°C, recombinant enzyme, phosphorolysis reaction); 0.28 mM for maltopentaose (pH 6.5, 37°C, recombinant enzyme, synthesis reaction); 0.3 mM for maltotetraose (pH 6.5, 37°C, recombinant enzyme, phosphorolysis reaction); 0.3 mM for maltohexaose (pH 6.5, 37°C, recombinant enzyme, synthesis reaction); 0.38 mM for maltoheptaose (pH 6.5, 37°C, recombinant enzyme, synthesis reaction); 0.55 mM for maltotetraose (pH 6.5, 37°C, recombinant enzyme, synthesis reaction); 1.8 mM for maltotriose (pH 6.5, 37°C, recombinant enzyme, synthesis reaction)
kcat: 0.76 s-1 for maltotetraose (pH 6.5, 37°C, recombinant enzyme, phosphorolysis reaction); 2.2 s-1 for maltopentaose (pH 6.5, 37°C, recombinant enzyme, phosphorolysis reaction); 2.3 s-1 for maltoheptaose (pH 6.5, 37°C, recombinant enzyme, phosphorolysis reaction); 2.7 s-1 for maltohexaose (pH 6.5, 37°C, recombinant enzyme, phosphorolysis reaction); 4.1 s-1 for maltohexaose (pH 6.5, 37°C, recombinant enzyme, synthesis reaction); 4.4 s-1 for maltoheptaose (pH 6.5, 37°C, recombinant enzyme, synthesis reaction); 5.4 s-1 for maltopentaose (pH 6.5, 37°C, recombinant enzyme, synthesis reaction); 6 s-1 for maltotetraose (pH 6.5, 37°C, recombinant enzyme, synthesis reaction); 6.8 s-1 for maltotriose (pH 6.5, 37°C, recombinant enzyme, synthesis reaction)
Specific activity: 7.8 µmol/min/mg (purified recombinant enzyme)
Subunits: x * 80000, recombinant His-tagged enzyme, SDS-PAGE, x * 81981, sequence calculation
Molecular weight: 80000 Da (x * 80000, recombinant His-tagged enzyme, SDS-PAGE, x * 81981, sequence calculation); 81981 Da (x * 80000, recombinant His-tagged enzyme, SDS-PAGE, x * 81981, sequence calculation)
pH optimum: 6.5 (recombinant enzyme)
Temperature optimum: 100 °C (recombinant enzyme)
pH stability: 4-10 (recombinant enzyme, stable, 61% remaining activity at 70°C and pH 10.4)
Thermal stability: 90 °C (84% remaining activity after 30 min, recombinant enzyme); 100 °C (66% remaining activity after 30 min, recombinant enzyme)
Cloning: gene glgP, DNA sequence determination and analysis, expression of the His-tagged enzyme in Escherichia coli strain BL21(DE3)
Purification: recombinant His-tagged enzyme from Escherichia coli 6.3fold to homogeneity by heat treatment at 70°C and nickel affinity chromatography
Names used: glycogen phosphorylase

Boer, P.; Sperling, O. Modulation of glycogen phosphorylase activity affects 5-phosphoribosyl-1-pyrophosphate availability in rat hepatocyte cultures (2004), Nucleosides Nucleotides Nucleic Acids, 23, 1235-1239.
Organisms: Rattus norvegicus
Protein: male Wistar rats
Natural substrates and products: (1,4-alpha-D-glucosyl)n + phosphate -> (1,4-alpha-D-glucosyl)n-1 + alpha-D-glucose 1-phosphate (polysaccharide substrate is glycogen); increased enzyme activity increases 5-phosphoribosyl-1-diphosphate availability in hepatocyte cultures and vice versa, glycogenolysis is a major contributor to PRPP generation in liver tissue in the basal state
Activators (+): Arg-vasopressin and phenylephrine activate the enzyme through the phosphoinositide cascade; protein kinase A (activates the enzyme via phosphorylation, which is induced by dibutyryl cAMP, forskolin, and glucagon)
Inhibitors (-): Caffeine; CP-91149
Source tissue: hepatocyte; liver
Post-translational modification: phosphoprotein (phosphorylation and dephosphorylation of the enzyme regulates its activity and is catalyzed by a phosphorylase phosphatase and protein kinase A)
Names used: glycogen phosphorylase

Schupp, N.; Ziegler, P. The relation of starch phosphorylases to starch metabolism in wheat (2004), Plant Cell Physiol., 45, 1471-1484.
Organisms: Triticum aestivum
Protein: Q9LKJ3 (cytosolic isozyme; var. Star, 3 tissue-dependent enzyme isoforms P1, P2, and P3)
Natural substrates and products: (1,4-alpha-D-glucosyl)n + phosphate <=> (1,4-alpha-D-glucosyl)n-1 + alpha-D-glucose 1-phosphate (the cytosolic isozyme is involved in the processing of incoming carbohydrate during rapid tissue growth, plastidic isozyme is associated with transitory leaf starch metabolism and with the initiation of seed endosperm reserve starch accumulation, but it plays no role in the degradation of the reserve starch)
Substrates and products: (1,4-alpha-D-glucosyl)n + phosphate <=> (1,4-alpha-D-glucosyl)n-1 + alpha-D-glucose 1-phosphate (the cytosolic isozyme utilizes amylopectin, amylose, soluble starch, and glycogen as polysaccharide substrates, while the plastidic isozyme prefers starch); amylopectin + phosphate <=> amylopectin + D-glucose-1-phosphate; glycogen + phosphate <=> alpha-D-glucan + alpha-D-glucose 1-phosphate; maltoheptaose + alpha-D-glucose 1-phosphate <=> maltooctaose + phosphate (the cytosolic isozyme); maltoheptaose + phosphate <=> maltohexaose + alpha-D-glucose 1-phosphate (the cytosolic isozyme); maltotetraose + alpha-D-glucose 1-phosphate <=> maltopentaose + phosphate (the cytosolic isozyme); substrate specificity of cytosolic isozyme; soluble starch + phosphate <=> ? + alpha-D-glucose 1-phosphate
KM: 0.03 mM for amylopectin (pH 7.5, 30°C, degradation reaction, cytosolic isozyme); 0.03 mM for amylopectin (pH 7.5, 37°C, synthesis reaction, cytosolic isozyme); 0.04 mM for glycogen (pH 7.5, 30°C, degradation reaction, cytosolic isozyme); 0.07 mM for glycogen (pH 7.5, 37°C, synthesis reaction, cytosolic isozyme); 0.1 mM for soluble starch (pH 7.5, 37°C, synthesis reaction, cytosolic isozyme); 0.15 mM for soluble starch (pH 7.5, 30°C, degradation reaction, cytosolic isozyme); 0.44 mM for maltotetraose (pH 7.5, 37°C, synthesis reaction, cytosolic isozyme); 0.71 mM for amylose (pH 7.5, 30°C, degradation reaction, cytosolic isozyme); 0.81 mM for maltoheptaose (pH 7.5, 30°C, degradation reaction, cytosolic isozyme); 3.01 mM for amylose (pH 7.5, 37°C, synthesis reaction, cytosolic isozyme); 4.49 mM for maltoheptaose (pH 7.5, 37°C, synthesis reaction, cytosolic isozyme)
Specific activity: substrate specificity of cytosolic isozyme; 57.2 µmol/min/mg (purified cytosolic isozyme)
Localisation: chloroplast (plastidic isozyme); cytosol (cytosolic isozyme)
Source tissue: embryo (contains only cytosolic isozyme); endosperm; leaf (young and mature, the latter contain only the plastidic isozyme); seed (germinated seeds contain only the cytosolic isozyme restricted to the embryo)
Subunits: x * 91500, cytosolic isozyme, SDS-PAGE
Molecular weight: 91500 Da (x * 91500, cytosolic isozyme, SDS-PAGE)
pH optimum: 7.5 (assay at)
Temperature optimum: 30 °C (degradation reaction, assay at); 37 °C (synthesis reaction, assay at)
Cloning: DNA sequence determination and analysis
Purification: cytosolic isozyme from leaves 7140fold to homogeneity by affinity chromatography
Names used: alpha-1,4-glycan phosphorylase; glycogen phosphorylase; starch phosphorylase

Fettke, J.; Eckermann, N.; Poeste, S.; Pauly, M.; Steup, M. The glycan substrate of the cytosolic (Pho 2) phosphorylase isozyme from Pisum sativum L.: identification, linkage analysis and subcellular localization (2004), Plant J., 39, 933-946.
Organisms: Pisum sativum
Substrates and products: soluble heteroglycan + alpha-D-glucose 1-phosphate -> ? + phosphate (substrate is a soluble heteroppolysaccharide containing a high percentage of arabinogalactan-like linkages but also minor components, namely glucosyl, mannosyl, rhamnosyl, and fucosyl residues, and is isolated from pea leaf cytosol, 3 different variants, overview)
Localisation: cytosol (cytosolic isozyme)
Source tissue: leaf
Names used: cyosolic phosphorylase; Pho 2

Pinotsis, N.; Leonidas, D.D.; Chrysina, E.D.; Oikonomakos, N.G.; Mavridis, I.M. The binding of beta- and gamma-cyclodextrins to glycogen phosphorylase b: kinetic and crystallographic studies (2003), Protein Sci., 12, 1914-1924.
Organisms: Oryctolagus cuniculus
Reaction and mechanism: [(1->4)-alpha-D-glucosyl]n + phosphate = [(1->4)-alpha-D-glucosyl]n-1 + alpha-D-glucose 1-phosphate (determination and analysis of rgulatory binding sites)
Inhibitors (-): alpha-cyclodextrin (mixed-type competitive inhibition, inhibitor is not bound into the enzyme crystal); beta-cyclodextrin (mixed-type competitive inhibition, the inhibitor can be accomodated in the glycogen storage site of T-state enzyme, subsite specificity); gamma-cyclodextrin (mixed-type competitive inhibition, the inhibitor can be accomodated in the glycogen storage site of T-state enzyme, subsite specificity); binding and inhibition mechanism, no inhibition by (2,3,6-tri-O-methyl)-gamma-cyclodextrin
Ki: 7.4 mM for gamma-cyclodextrin (with respect to glycogen); 14.1 mM for beta-cyclodextrin (with respect to glycogen); 47.1 mM for alpha-cyclodextrin (with respect to glycogen)
Source tissue: muscle
Crystal structure: native enzyme crystals are soaked in 150 mM gamma-cyclodextrin, or 15 mM beta-cyclodextrin, respectively, and 70 mM maltopentaose or maltoheptaose in fesh solutions of mother liquor containing 10 mM MES, pH 6.7, 0.1 mM EDTA, at least 2 h at room temperature, X-ray diffraction structure determination and analysis of enzyme-inhibitor complexes at 2.3 A and 1.94 A resolution, respectively
Application: the enzyme is a target for development of inhibitors to prevent unwanted hepatic glycogenolysis under high glucose conditions in treatment of diabetes type 2 in humans
Names used: glycogen phosphorylase; GP; GPb; phosphorylase b

Ercan-Fang, N.; Taylor, M.R.; Treadway, J.L.; Levy, C.B.; Genereux, P.E.; Gibbs, E.M.; Rath, V.L.; Kwon, Y.; Gannon, M.C.; Nuttall, F.Q. Endogenous effectors of human liver glycogen phosphorylase modulate effects of indole-site inhibitors (2005), Am. J. Physiol. Endocrinol. Metab., 289, E366-E372.
Organisms: Homo sapiens, Mus musculus, Rattus norvegicus
Protein: recombinant phosphorylase a [Homo sapiens]; diabetic ob/ob mice [Mus musculus]
Activators (+): AMP [Mus musculus, Homo sapiens, Rattus norvegicus]
Inhibitors (-): 1-[(2S)-2-([(5-chloro-1H-indol-2-yl)carbonyl]amino)-3-phenylpropanoyl]azetidine-3-carboxylic acid (i.e. CP-403700, 50% inhibition at 0.1 microM in presence of 1 mM phosphate. In presence of 1 mM phosphate plus 8 mM glucose, 50% inhibition at 0.05 microM. Presence of endogenous inhibitors such as D-glucose, ADP, ATP, D-fructose 1-phosphate, D-glucose 6-phosphate, UDP-glucose markedly reduces the inhibitory effect) [Homo sapiens]; 1-[(2S)-2-([(5-chloro-1H-indol-2-yl)carbonyl]amino)-3-phenylpropanoyl]azetidine-3-carboxylic acid (i.e. CP-403700, indole-site inhibitor, suppression of hepatic glycogenolysis) [Rattus norvegicus]; ADP [Homo sapiens]; ATP [Homo sapiens]; CP-316819 (indole-site inhibitor, presence of endogenous inhibitors such as D-glucose, ADP, ATP, D-fructose 1-phosphate, D-glucose 6-phosphate, UDP-glucose markedly reduces the inhibitory effect) [Homo sapiens]; CP-316819 (indole-site inhibitor, oral administration to diabetic ob/ob mice results in lowering of plasma glucose concentration by 40% at 50 mg per kg. Measured drug concentration in the liver is about 100fold higher than the in vitro IC50 values) [Mus musculus]; CP-316819 (indole-site inhibitor, suppression of hepatic glycogenolysis) [Rattus norvegicus]; CP-320626 (indole-site inhibitor, presence of endogenous inhibitors such as D-glucose, ADP, ATP, D-fructose 1-phosphate, D-glucose 6-phosphate, UDP-glucose markedly reduces the inhibitory effect) [Homo sapiens]; CP-320626 (indole-site inhibitor, suppression of hepatic glycogenolysis) [Rattus norvegicus]; CP-380867 (indole-site inhibitor, presence of endogenous inhibitors such as D-glucose, ADP, ATP, D-fructose 1-phosphate, D-glucose 6-phosphate, UDP-glucose markedly reduces the inhibitory effect) [Homo sapiens]; CP-380867 (indole-site inhibitor, suppression of hepatic glycogenolysis) [Rattus norvegicus]; D-Fructose 1-phosphate [Homo sapiens]; D-glucose [Homo sapiens]; D-glucose 6-phosphate [Homo sapiens]; UDP-glucose [Homo sapiens]
Source tissue: liver [Mus musculus, Rattus norvegicus]

Tseng, Y.C.; Huang, C.J.; Chang, J.C.; Teng, W.Y.; Baba, O.; Fann, M.J.; Hwang, P.P. Glycogen phosphorylase in glycogen-rich cells is involved in the energy supply for ion regulation in fish gill epithelia (2007), Am. J. Physiol. Regul. Integr. Comp. Physiol., 293, R482-491.
Organisms: Oreochromis mossambicus
Protein: isoform tGPGG, expression levels respond to environmental salinity changes. Glycogen content, phosphorylase protein amount and activity are significantly higher in fish acclimated to seawater than those in freshwater
Substrates and products: glycogen + alpha-D-glucose 1-phosphate -> glycogen + phosphate (enzyme catalyzes the initial degradation of glycogen)
Source tissue: epithelium (branchial epithelial cells, colocalization of phosphorylase tGPGG and glycogen in glycogen-rich cells, which surround ionocytes in gill epithelia)
Names used: tGPGG

Yanase, M.; Takata, H.; Fujii, K.; Takaha, T.; Kuriki, T. Cumulative effect of amino acid replacements results in enhanced thermostability of potato type L alpha-glucan phosphorylase (2005), Appl. Environ. Microbiol., 71, 5433-5439.
Organisms: Solanum tuberosum
Protein: type L alpha-glucan phosphorylase
Substrates and products: maltotetraose + D-glucose-1-phosphate -> maltopentaose + phosphate
KM: 0.33 mM for D-glucose-1-phosphate (mutant T706I, 37°C, pH 5.5); 0.48 mM for D-glucose-1-phosphate (mutant F39L/N135S/T706I, 37°C, pH 5.5); 0.56 mM for D-glucose-1-phosphate (mutant N135S/T706I, 37°C, pH 5.5); 0.57 mM for D-glucose-1-phosphate (wild-type, 37°C, pH 5.5); 0.59 mM for D-glucose-1-phosphate (mutant N135S, 37°C, pH 5.5); 0.62 mM for D-glucose-1-phosphate (mutant F39L/N135S, 37°C, pH 5.5); 0.76 mM for D-glucose-1-phosphate (mutant F39L/T706I, 37°C, pH 5.5); 0.96 mM for D-glucose-1-phosphate (mutant F39L, 37°C, pH 5.5); 1.54 mM for maltotetraose (mutant F39L/T706I, 37°C, pH 5.5); 1.87 mM for maltotetraose (mutant T706I, 37°C, pH 5.5); 1.96 mM for maltotetraose (mutant N135S, 37°C, pH 5.5); 2 mM for maltotetraose (mutant F39L, 37°C, pH 5.5); 2 mM for maltotetraose (mutant F39L/N135S, 37°C, pH 5.5); 2.11 mM for maltotetraose (wild-type, 37°C, pH 5.5); 2.47 mM for maltotetraose (mutant N135S/T706I, 37°C, pH 5.5); 2.57 mM for maltotetraose (mutant F39L/N135S/T706I, 37°C, pH 5.5)
kcat: 0.001 s-1 for D-glucose-1-phosphate (wild-type, 37°C, pH 5.5); 0.0017 s-1 for maltotetraose (mutant F39L, 37°C, pH 5.5); 0.0019 s-1 for D-glucose-1-phosphate (mutant N135S, 37°C, pH 5.5); 0.002 s-1 for maltotetraose (mutant N135S, 37°C, pH 5.5); 0.0023 s-1 for D-glucose-1-phosphate (mutant F39L, 37°C, pH 5.5); 0.0026 s-1 for D-glucose-1-phosphate (mutant T706I, 37°C, pH 5.5); 0.0027 s-1 for maltotetraose (mutant F39L/T706I, 37°C, pH 5.5); 0.0029 s-1 for maltotetraose (mutant T706I, 37°C, pH 5.5); 0.0036 s-1 for maltotetraose (mutant F39L/N135S, 37°C, pH 5.5); 0.0036 s-1 for D-glucose-1-phosphate (mutant F39L/N135S/T706I, 37°C, pH 5.5); 0.0037 s-1 for maltotetraose (mutant F39L/N135S/T706I, 37°C, pH 5.5); 0.0037 s-1 for maltotetraose (wild-type, 37°C, pH 5.5); 0.0041 s-1 for D-glucose-1-phosphate (mutant N135S/T706I, 37°C, pH 5.5); 0.0042 s-1 for D-glucose-1-phosphate (mutant F39L/N135S, 37°C, pH 5.5); 0.0044 s-1 for maltotetraose (mutant N135S/T706I, 37°C, pH 5.5); 0.0049 s-1 for D-glucose-1-phosphate (mutant F39L/T706I, 37°C, pH 5.5)
Variants: F39L (mutant with enhanced thermostability and resistance to proteolytic degradation); F39L/N135S (mutant with enhanced thermostability and resistance to proteolytic degradation); F39L/N135S/T706I (mutant with enhanced thermostability and resistance to proteolytic degradation); F39L/T706I (mutant with enhanced thermostability and resistance to proteolytic degradation); N135S (mutant with enhanced thermostability); N135S/T706I (mutant with enhanced thermostability and resistance to proteolytic degradation); T706I (mutant with enhanced thermostability and resistance to proteolytic degradation)
Subunits: dimer (2 * 105000, SDS-PAGE)
Molecular weight: 105000 Da (2 * 105000, SDS-PAGE); 210000 Da (PAGE)
Thermal stability: 60 °C (wild-type, complete loss of activity within 20 min. Mutants F39L, N135S and T706I retain about 50% of activity after 20 min at 60°C. Mutant F39L/N135S/T706I retains more than 95% of its activity after 60 min at 60°C)

Wilson, W.A.; Wang, Z.; Roach, P.J. Regulation of yeast glycogen phosphorylase by the cyclin-dependent protein kinase Pho85p (2005), Biochem. Biophys. Res. Commun., 329, 161-167.
Organisms: Saccharomyces cerevisiae
Protein: cyclin-dependent protein kinase Pho85p controls the phosphorylation state of phosphorylase and thereby its activity
Post-translational modification: phosphoprotein (cyclin-dependent protein kinase Pho85p controls the phosphorylation state of phosphorylase and thus its activity)

Eronina, T.B.; Chebotareva, N.A.; Kurganov, B.I. Influence of osmolytes on inactivation and aggregation of muscle glycogen phosphorylase b by guanidine hydrochloride. Stimulation of protein aggregation under crowding conditions (2005), Biochemistry (Moscow), 70, 1020-1026.
Organisms: Oryctolagus cuniculus
Protein: isoform phosphorylase b
Inhibitors (-): guanidine hydrochloride (study on kinetics of inactivation and aggregation at 0.7 M guanidine hydrochloride. Osmolytes trimethylamine-N-oxide and betaine exhibit the highest protective efficacy against phosphorylase b inactivation)
Source tissue: muscle (skeletal muscle)
Renaturation: study on kinetics of inactivation and aggregation at 0.7 M guanidine hydrochloride. Osmolytes trimethylamine-N-oxide and betaine exhibit the highest protective efficacy against phosphorylase b inactivation. Test system for the study of the effects of macromolecular crowding induced by osmolytes on aggregation of proteins
Application: biotechnology (study on kinetics of inactivation and aggregation at 0.7 M guanidine hydrochloride. Osmolytes trimethylamine-N-oxide and betaine exhibit the highest protective efficacy against phosphorylase b inactivation. Test system for the study of the effects of macromolecular crowding induced by osmolytes on aggregation of proteins)

Gelders, G.G.; Goesaert, H.; Delcour, J.A. Potato phosphorylase catalyzed synthesis of amylose-lipid complexes (2005), Biomacromolecules, 6, 2622-2629.
Organisms: Solanum tuberosum
Substrates and products: alpha-D-glucose-1-phosphate + maltohexaose -> amylose + phosphate (product: in presence of lipids, spontaneous formation and precipitation of amylose-lipid complexes. Presence of lipid also leads to lower amylose degrees of polymerization. Lipid chain length defines degree of amylose polymerization, which increases in the order myristic acid, glyceryl monostearate, stearic acid and docosanoic acid. Thermal stability of complexes increases in the same manner)

Hadjiloi, T.; Tiraidis, C.; Chrysina, E.D.; Leonidas, D.D.; Oikonomakos, N.G.; Tsipos, P.; Gimisis, T. Binding of oxalyl derivatives of beta-d-glucopyranosylamine to muscle glycogen phosphorylase b (2006), Bioorg. Med. Chem., 14, 3872-3882.
Organisms: Oryctolagus cuniculus
Inhibitors (-): beta-D-glucopyranosyl 1-(2-cyclopropylamino-2-oxoacetyl)-amide (competitive); beta-D-glucopyranosyl 1-(ethoxy(oxo)acetyl)-amide (competitive); beta-D-glucopyranosyl 1-(methoxy(oxo)acetyl)-amide (competitive); beta-D-glucopyranosyl 1-oxalylamide (competitive)
Ki: 0.21 mM for beta-D-glucopyranosyl 1-(methoxy(oxo)acetyl)-amide; 0.71 mM for beta-D-glucopyranosyl 1-oxalylamide; 0.92 mM for beta-D-glucopyranosyl 1-(ethoxy(oxo)acetyl)-amide; 1 mM for beta-D-glucopyranosyl 1-(2-cyclopropylamino-2-oxoacetyl)-amide
Source tissue: muscle
Crystal structure: in complex with inhibitors beta-D-glucopyranosyl 1-oxalylamide, beta-D-glucopyranosyl 1-(methoxy(oxo)acetyl)-amide, beta-D-glucopyranosyl 1-(2-cyclopropylamino-2-oxoacetyl)-amide. Inhibitors accomodate at the catalytic site at approximately the position of alpha-D-glucose and stabilize the T-state conformation

Dudash, J.; Zhang, Y.; Moore, J.B.; Look, R.; Liang, Y.; Beavers, M.P.; Conway, B.R.; Rybczynski, P.J.; Demarest, K.T. Synthesis and evaluation of 3-anilino-quinoxalinones as glycogen phosphorylase inhibitors (2005), Bioorg. Med. Chem. Lett., 15, 4790-4793.
Organisms: Rattus norvegicus
Inhibitors (-): 1-methyl-3-([4-(2-thienylmethyl)phenyl]amino)quinoxalin-2(1H)-one (50% inhibition at 0.00011 mM in glycogenolysis assay, no bioavailability in vivo); 3-[(4-isoxazolidin-3-ylphenyl)amino]-1-methylquinoxalin-2(1H)-one (50% inhibition at 0.00011 mM in glycogenolysis assay, no bioavailability in vivo); 4-[(4-methyl-3-oxo-3,4-dihydroquinoxalin-2-yl)amino]-N-(2-thienylmethyl)benzamide (50% inhibition at 0.00014 mM in glycogenolysis assay, no bioavailability in vivo)
Source tissue: hepatocyte

Chen, J.; Liu, J.; Zhang, L.; Wu, G.; Hua, W.; Wu, X.; Sun, H. Pentacyclic triterpenes. Part 3: Synthesis and biological evaluation of oleanolic acid derivatives as novel inhibitors of glycogen phosphorylase (2006), Bioorg. Med. Chem. Lett., 16, 2915-2919.
Organisms: Oryctolagus cuniculus
Substrates and products: glycogen + alpha-D-glucose 1-phosphate -> glycogen + phosphate
Inhibitors (-): 2,3-dihydroisooxazolyl oleanolic acid benzyl ester (50% inhibition at 0.0196 mM); 2-hydroxymethenyl oleanonic acid benzyl ester (50% inhibition at 0.0063 mM); benzyl (2Z,5xi,8alpha,9xi,10alpha,14beta,17alpha,18alpha)-2-[[(2,4-dichlorobenzyl)oxy]imino]-3-oxoolean-12-en-28-oate (50% inhibition at 0.008 mM); oleanolic acid (50% inhibition at 0.014 mM); oleanolic acid 3-O-[(2E)-3-(4-chlorophenyl)acrylic acid] ester (50% inhibition at 0.0033 mM); oleanolic acid 3-O-[(2E)-3-(4-methoxyphenyl)acrylic acid] ester (50% inhibition at 0.0169 mM); oleanonic acid (50% inhibition at 0.0179 mM); oleanonic acid 2,3-oxadiazole (50% inhibition at 0.0112 mM); oleanonic acid 3-oxime (50% inhibition at 0.0208 mM)
Source tissue: muscle

Wen, X.; Zhang, P.; Liu, J.; Zhang, L.; Wu, X.; Ni, P.; Sun, H. Pentacyclic triterpenes. Part 2: Synthesis and biological evaluation of maslinic acid derivatives as glycogen phosphorylase inhibitors (2006), Bioorg. Med. Chem. Lett., 16, 722-726.
Organisms: Oryctolagus cuniculus
Inhibitors (-): 2-ethoxy-2-oxoethyl (2beta,3alpha,5xi,8alpha,9xi,10alpha,14beta,17alpha,18alpha)-2,3-dihydroxyolean-12-en-28-oate (50% inhibition at 0.019 mM); 2-O-acetyl-3-oxomaslinic acid benzyl ester (50% inhibition at 0.029 mM); benzyl (2beta,5xi,8alpha,9xi,10alpha,14beta,17alpha,18alpha)-2-hydroxy-3-oxoolean-12-en-28-oate (50% inhibition at 0.029 mM); benzyl (5xi,8alpha,9xi,10alpha,14beta,17alpha,18alpha)-2-hydroxy-3-oxooleana-1,12-dien-28-oate (50% inhibition at 0.030 mM); maslinic acid (50% inhibition at 0.028 mM); maslinic acid 5-bromopentyl ester (50% inhibition at 0.007 mM); maslinic acid-(2-piperidin-1-yl)ethyl ester (50% inhibition at 0.031 mM); preference for hydrophobic group at C-28 of maslinic acid for enzyme inhibition
Source tissue: muscle

Birch, A.M.; Kenny, P.W.; Oikonomakos, N.G.; Otterbein, L.; Schofield, P.; Whittamore, P.R.; Whalley, D.P. Development of potent, orally active 1-substituted-3,4-dihydro-2-quinolone glycogen phosphorylase inhibitors (2007), Bioorg. Med. Chem. Lett., 17, 394-399.
Organisms: Homo sapiens, Oryctolagus cuniculus
Protein: recombinant enzyme [Homo sapiens]
Inhibitors (-): 2,3-dichloro-N-(1-[(2R)-2,3-dihydroxypropyl]-2-oxo-1,2,3,4-tetrahydroquinolin-3-yl)-6H-thieno[2,3-b]pyrrole-5-carboxamide (50% inhibition at 0.002 microM) [Homo sapiens]; 2,3-dichloro-N-(1-[3-hydroxy-2-(hydroxymethyl)propyl]-2-oxo-1,2,3,4-tetrahydroquinolin-3-yl)-6H-thieno[2,3-b]pyrrole-5-carboxamide (50% inhibition at 0.038 microM) [Homo sapiens]; 2,3-dichloro-N-[1-(2-hydroxyethyl)-2-oxo-1,2,3,4-tetrahydroquinolin-3-yl]-6H-thieno[2,3-b]pyrrole-5-carboxamide (50% inhibition at 0.007 microM) [Homo sapiens]; 2-chloro-N-((3R)-1-[(2R)-2,3-dihydroxypropyl]-2-oxo-1,2,3,4-tetrahydroquinolin-3-yl)-6H-thieno[2,3-b]pyrrole-5-carboxamide (50% inhibition at 0.040 microM) [Homo sapiens]; 2-chloro-N-((3R)-1-[(2S)-2,3-dihydroxypropyl]-2-oxo-1,2,3,4-tetrahydroquinolin-3-yl)-6H-thieno[2,3-b]pyrrole-5-carboxamide (50% inhibition at 0.021 microM) [Homo sapiens]; 2-chloro-N-((3S)-1-[(2R)-2,3-dihydroxypropyl]-2-oxo-1,2,3,4-tetrahydroquinolin-3-yl)-6H-thieno[2,3-b]pyrrole-5-carboxamide (50% inhibition at 0.027 microM) [Homo sapiens]; 2-chloro-N-((3S)-1-[(2S)-2,3-dihydroxypropyl]-2-oxo-1,2,3,4-tetrahydroquinolin-3-yl)-6H-thieno[2,3-b]pyrrole-5-carboxamide (50% inhibition at 0.012 microM) [Homo sapiens]; 2-chloro-N-(1-[(2R)-2,3-dihydroxypropyl]-2-oxo-1,2,3,4-tetrahydroquinolin-3-yl)-6H-thieno[2,3-b]pyrrole-5-carboxamide (50% inhibition at 0.029 microM) [Homo sapiens]; 2-chloro-N-(1-[2-(methylsulfinyl)ethyl]-2-oxo-1,2,3,4-tetrahydroquinolin-3-yl)-6H-thieno[2,3-b]pyrrole-5-carboxamide (50% inhibition at 0.048 microM) [Homo sapiens]; 2-chloro-N-(2-oxo-1,2,3,4-tetrahydroquinolin-3-yl)-6H-thieno[2,3-b]pyrrole-5-carboxamide (50% inhibition at 0.041 microM) [Homo sapiens]; 2-chloro-N-[1-(2-hydroxybutyl)-2-oxo-1,2,3,4-tetrahydroquinolin-3-yl]-6H-thieno[2,3-b]pyrrole-5-carboxamide (50% inhibition at 0.044 microM) [Homo sapiens]; 2-chloro-N-[1-(2-hydroxyethyl)-2-oxo-1,2,3,4-tetrahydroquinolin-3-yl]-6H-thieno[2,3-b]pyrrole-5-carboxamide (50% inhibition at 0.026 microM) [Homo sapiens]; 2-chloro-N-[1-(2-methoxyethyl)-2-oxo-1,2,3,4-tetrahydroquinolin-3-yl]-6H-thieno[2,3-b]pyrrole-5-carboxamide (50% inhibition at 0.05 microM) [Homo sapiens]; 2-chloro-N-[1-(3-hydroxypropyl)-2-oxo-1,2,3,4-tetrahydroquinolin-3-yl]-6H-thieno[2,3-b]pyrrole-5-carboxamide (50% inhibition at 0.021 microM) [Homo sapiens]; 2-chloro-N-[1-(cyanomethyl)-2-oxo-1,2,3,4-tetrahydroquinolin-3-yl]-6H-thieno[2,3-b]pyrrole-5-carboxamide (50% inhibition at 0.028 microM) [Homo sapiens]; 5-chloro-N-(1-[(2R)-2,3-dihydroxypropyl]-2-oxo-1,2,3,4-tetrahydroquinolin-3-yl)-1H-indole-2-carboxamide (50% inhibition at 0.044 microM) [Homo sapiens]; 5-chloro-N-[1-(2-hydroxyethyl)-2-oxo-1,2,3,4-tetrahydroquinolin-3-yl]-1H-indole-2-carboxamide (50% inhibition at 0.017 microM) [Homo sapiens]; methyl [3-([(2-chloro-6H-thieno[2,3-b]pyrrol-5-yl)carbonyl]amino)-2-oxo-3,4-dihydroquinolin-1(2H)-yl]acetate (50% inhibition at 0.084 microM) [Homo sapiens]; N-[1-(2-amino-2-oxoethyl)-2-oxo-1,2,3,4-tetrahydroquinolin-3-yl]-2-methyl-6H-thieno[2,3-b]pyrrole-5-carboxamide (50% inhibition at 0.135 microM) [Homo sapiens]; N-[1-(2-amino-2-oxoethyl)-2-oxo-1,2,3,4-tetrahydroquinolin-3-yl]-2-methyl-6H-thieno[2,3-b]pyrrole-5-carboxamide [Oryctolagus cuniculus]
Source tissue: muscle [Oryctolagus cuniculus]
Crystal structure: in comlex with inhibitor N-[1-(2-amino-2-oxoethyl)-2-oxo-1,2,3,4-tetrahydroquinolin-3-yl]-2-methyl-6H-thieno[2,3-b]pyrrole-5-carboxamide, localization of two inhibitor molecules at the enzyme dimer interface [Oryctolagus cuniculus]

Pfeiffer-Guglielmi, B.; Coles, J.A.; Francke, M.; Reichenbach, A.; Fleckenstein, B.; Jung, G.; Nicaise, G.; Hamprecht, B. Immunocytochemical analysis of rat vagus nerve by antibodies against glycogen phosphorylase isozymes (2006), Brain Res., 1110, 23-29.
Organisms: Rattus norvegicus
Source tissue: astrocyte (expression of both muscle isoform and phosphorylase BB); nerve (vagus nerve, ubiquitous presence of glycogen phosphorylase isoform BB, but not muscle isoform, in the axons of spinal and sciatic nerves, but not in Schwann cells)

Peetz, D.; Post, F.; Schinzel, H.; Schweigert, R.; Schollmayer, C.; Steinbach, K.; Dati, F.; Noll, F.; Lackner, K.J. Glycogen phosphorylase BB in acute coronary syndromes (2005), Clin. Chem. Lab. Med., 43, 1351-1358.
Organisms: Homo sapiens
Protein: isoform BB
Application: medicine (use of commercially available glycogen phosphorylase BB ELISA assay for diagnosis of myocardial damage and comparison with established cardiac markers such as troponin T, creatine kinase isoenzyme MB mass, and myoglobin. Glycogen phosphorylase BB is a promising marker for the early diagnosis of acute coronary syndrome and could probably act as a marker of ischemia)
Names used: GPBB

Ko, Y.T.; Chang, J.Y.; Lee, Y.T.; Wu, Y.H. The identification of starch phosphorylase in the developing mungbean (Vigna radiata L.) (2005), J. Agric. Food Chem., 53, 5708-5715.
Organisms: Vigna radiata
Localisation: soluble
Source tissue: seed (enzymic activity and enzyme protein decrease with increase of seed size during early seed growth)
Subunits: x * 105000, SDS-PAGE. Additional isolation of a 55000 Da protein with high similarity to the enzymes N-terminus
Molecular weight: 105000 Da (x * 105000, SDS-PAGE. Additional isolation of a 55000 Da protein with high similarity to the enzymes N-terminus)